Left side:
- dGTP [dGTP(4−)]: CHEBI:61429; formula C10H12N5O13P3, charge -4; SMILES Nc1nc2c(ncn2[C@H]2C[C@H](O)[C@@H](COP(=O)([O-])OP(=O)([O-])OP(=O)([O-])[O-])O2)c(=O)[nH]1
- H2O [water]: CHEBI:15377; formula H2O, charge 0; SMILES O
Right side:
- dGDP [dGDP(3−)]: CHEBI:58595; formula C10H12N5O10P2, charge -3; SMILES Nc1nc2c(ncn2[C@H]2C[C@H](O)[C@@H](COP(=O)([O-])OP(=O)([O-])[O-])O2)c(=O)[nH]1
- phosphate [hydrogenphosphate]: CHEBI:43474; formula HO4P, charge -2; SMILES O=P([O-])([O-])O
- H(+) [hydron]: CHEBI:15378; formula H, charge 1; SMILES [H+]
Reaction SMILES (left to right): N/C1=N/C2=C(N=CN2[C@H]2C[C@H](O)[C@@H](COP(=O)([O-])OP(=O)([O-])OP(=O)([O-])[O-])O2)C(=O)N1.[H]O[H]>>N/C1=N/C2=C(N=CN2[C@H]2C[C@H](O)[C@@H](COP(=O)([O-])OP(=O)([O-])[O-])O2)C(=O)N1.O=P([O-])([O-])O.[H+]
Status: approved, chemically balanced.

Literature: PMID:15576788

These participants make up RHEA:64936: dGTP + H2O = dGDP + phosphate + H(+)
Cross-references: MetaCyc RXN-14217
Comment: RHEA:64936 part of RHEA:64932
Specific form of: a 2'-deoxyribonucleoside 5'-triphosphate + H2O = a 2'-deoxyribonucleoside 5'-diphosphate + phosphate + H(+) (RHEA:64916)
